A glycan

Properties:
Mass: 1155.1
Composition: (Gal)2 (GlcNAc)4

Name of this glycan: (Gal)2 (GlcNAc)4
KEGG glycan G06300

Cross-references:
CCSD
GlyTouCan: G56038WC
JCGGDB: JCGG-STR012350
